Bre: innate immunity interactions
Curated in InnateDB. Organism: Mus musculus.

TNFRSF1A interacts with Bre (physical association). two hybrid, PMID 9737713; pull down, PMID 9737713; anti tag coimmunoprecipitation, embryonic kidney cell line, PMID 9737713